Reaction: (R)-(+)-citronellal + NADPH = NADP(+) + nerol
Not balanced or not checked.
Compounds:
- (R)-(+)-citronellal (MNXM5387; chebi:299), C10H18O, charge 0, SMILES CC(C)=CCC[C@@H](C)CC=O
- NADPH (MNXM738702; chebi:57783), C21H26N7O17P3, charge -4, SMILES NC(=O)C1=CN([C@@H]2O[C@H](COP(=O)([O-])OP(=O)([O-])OC[C@H]3O[C@@H](N4C=NC5=C4N=CN=C5N)[C@H](OP(=O)([O-])[O-])[C@@H]3O)[C@@H](O)[C@H]2O)C=CC1
- NADP(+) (MNXM5; chebi:58349), C21H25N7O17P3, charge -3, SMILES NC(=O)C1=CC=C[N+]([C@@H]2O[C@H](COP(=O)([O-])OP(=O)([O-])OC[C@H]3O[C@@H](N4C=NC5=C4N=CN=C5N)[C@H](OP(=O)([O-])[O-])[C@@H]3O)[C@@H](O)[C@H]2O)=C1
- nerol (MNXM740317; chebi:29452), C10H18O, charge 0, SMILES CC(C)=CCC/C(C)=C\CO

The same reaction in each source database:
- ModelSEED: NADP + H+ + Nerol = NADPH + (R)-(+)-Citronellal

Names: alcohol dehydrogenase [NAD(P)+]; ALCOHOL-DEHYDROGENASE-NADP+-RXN.c.metaexp.CPD-12885_CPD-7978_NADP_NADPH; alcohol dehydrogenase [NAD(P)]; alcohol:NAD(P)+ oxidoreductase; aldehyde reductase (NADPH/NADH); retinal reductase; alcohol dehydrogenase [NAD(P)(+)]
EC numbers: 1.1.1.71 (alcohol dehydrogenase [NAD(P)(+)])
Source identifiers: ModelSEED rxn35959
MetaNetX MNXR181294
